PEX12 (peroxisomal biogenesis factor 12)
Signalling relations curated in SPIKE. Organism: Homo sapiens.

Interacts with: PEX5 (Y2H) [PMID 12096124, 17145710]; PEX19 (Y2H) [PMID 17145710]